A drug

[Properties]
* Formula: C15H20ClN3O2
* Exact mass: 309.1244
* Mol weight: 309.79

[Efficacy]
* Antifungal, Ergosterol biosynthesis inhibitor

[Targets]
* sterol 14alpha-demethylase

[Pathways of the targets]
* Steroid biosynthesis (ko00100)

[Class]
* Antifungal
* DG01523  Triazole antifungal

The drug described above: Vibunazole
KEGG drug D02585
Also called: Bay N-7133

[Classification]
* Drug groups > Antifungal > DG01523  Triazole antifungal
* Antimicrobials > Antifungals > Ergosterol biosynthesis inhibitor > Triazole

[Comment]
* Triazole derivative

[Cross-references]
* CAS: 80456-55-9
* PubChem: 17396756
* ChEBI: 229861
* LigandBox: D02585
* J-GLOBAL: J21.733F
